Curated chemical-gene interactions, Comparative Toxicogenomics Database
Organism: Rattus norvegicus

The compound results in decreased activity of protein:
- Akr1c1 (PMID 16788056)
- Nqo1 (PMID 1379126)

The compound results in increased expression of mRNA:
- Drd5 (PMID 18522901)

Interactions in context:
- [aminochrome 1 co-treated with the compound] results in increased activity of CASP3 protein (PMID 21427056)
- the compound promotes the reaction [Doxorubicin results in increased activity of CASP3 protein] (PMID 21947872)
- Progesterone inhibits the reaction [the compound promotes the reaction [Doxorubicin results in increased activity of CASP3 protein]] (PMID 21947872)
- [Dopamine co-treated with the compound] results in increased expression of CAT mRNA (PMID 11299314)
- [aminochrome 1 co-treated with the compound] affects the localization of CYCS protein (PMID 21427056)
- the compound promotes the reaction [CYP2E1 protein results in increased reduction of Tirapazamine] (PMID 7710944)
- the compound binds to and results in increased activity of GPR35 protein (PMID 20919992)
- the compound inhibits the reaction [Benzo(a)pyrene results in increased activity of NQO1 protein] (PMID 19497421)
- the compound inhibits the reaction [NQO1 protein inhibits the reaction [Vitamin K 3 results in increased chemical synthesis of Hydrogen Peroxide]] (PMID 27558805)
- the compound inhibits the reaction [Progesterone results in increased activity of NQO1 protein] (PMID 21947872)
- the compound inhibits the reaction [Tetrachlorodibenzodioxin results in increased activity of NQO1 protein] (PMID 19497421)
- [the compound results in decreased activity of NQO1 protein] which results in decreased reduction of Chromium (PMID 1379126)
- [Dopamine co-treated with the compound co-treated with Copper Sulfate] results in decreased expression of SOD1 mRNA (PMID 11299314)
- [Dopamine co-treated with the compound co-treated with Copper Sulfate] results in decreased expression of SOD2 mRNA (PMID 11299314)

Effects on cell and tissue processes:
- the compound promotes the reaction [Amodiaquine results in increased cell death], in Hepatocytes, Cells (PMID 19059302)
- [aminochrome 1 co-treated with the compound] results in increased positive regulation of autophagosome assembly, in Substantia Nigra, Cell Line (PMID 21427056)
- [aminochrome 1 co-treated with the compound] results in increased positive regulation of cell death, in Substantia Nigra, Cell Line (PMID 21427056)
- Sirolimus inhibits the reaction [[aminochrome 1 co-treated with the compound] results in increased positive regulation of cell death], in Substantia Nigra, Cell Line (PMID 21427056)
- Vinblastine promotes the reaction [[aminochrome 1 co-treated with the compound] results in increased positive regulation of cell death], in Substantia Nigra, Cell Line (PMID 21427056)
- the compound promotes the reaction [Vitamin K 3 results in increased positive regulation of hydrogen peroxide biosynthetic process], in Insulin-Secreting Cells, Cell Line, Tumor (PMID 27558805)
- [aminochrome 1 co-treated with the compound] affects regulation of cell shape, in Substantia Nigra, Cell Line (PMID 21427056)
- [aminochrome 1 co-treated with the compound] affects regulation of mitochondrial membrane potential, in Substantia Nigra, Cell Line (PMID 21427056)
- the compound promotes the reaction [Amodiaquine results in decreased regulation of mitochondrial membrane potential], in Hepatocytes, Cells (PMID 19059302)

Compound: Dicumarol (MeSH D001728)
